Schematic illustrating putative molecular pathways mediating the effects of centrally administered LPS on sympathetic drive
Centrally administered lipopolysaccharide elicits sympathetic excitation via NAD(P)H oxidase-dependent mitogen-activated protein kinase signaling. Zhi-Hua Zhang, et al. J Hypertens. ;28(4):806-816. PMC2929929, F7

Schematic illustrating putative molecular pathways mediating the effects of centrally administered LPS on sympathetic drive. LPS induces the production of pro-inflammatory cytokines, such as TNF-α, with subsequent induction of NAD(P)H oxidase dependent superoxide production. LPS also induces p38 MAPK, which is redox dependent. Downstream gene products of p38 MAPK include COX-2, the enzyme that generates PGE2. PGE2 activates E class prostanoid receptors (EP-R) to activate the sympathetic nervous system. LPS also induces expression of mRNA for the angiotensin II type 1 receptor (AT1R). The LPS induced sympatho-excitatory response can be blocked by inhibiting the LPS-induced NAD(P)H dependent p38 MAPK pathway with blockers or inhibitors at the levels indicated (see text for details). The increase in AT1R mRNA is blocked by agents that reduce superoxide production, but not by the p38 MAPK inhibitor, suggesting an alternative mechanism for that effect. LPS activation of the p44/42 MAPK pathway, which is also redox dependent, might account for this effect.

Automatic matches of the figure's words to Homo sapiens gene names (unchecked): MAPK12, MAPK14, MAPK11, DSP, IRF6, MAPK8, NOX1, MAPK1, CYBB, MAPK13, RAC1, MAPK9, MAPK10, NCF4, NOX3, MAPK3, NOX4, NOX5, NCF2, DUOX2, CYBA, NCF1, DUOX1
